Metamitron: biotransformation pathway (enviPath, EAWAG-SOIL)

Route of degradation was assessed in four studies in a total of five soils at 20oC in predominantly acid soils, pH range 5.8 – 7.3 (although the soil BBA 2.2 was used in two studies, giving a total of four different soil types). Desamino-metamitron was a major (>10%) soil metabolite in four out of the five soils, occurring at a maximum of 7.5 to 17.1% AR on days 14 to 30. In one soil an unknown metabolite occurred on two consecutive occasions (24h and 48h) at > 5% AR and would therefore trigger further consideration according to the Guidance on Assessing the Relevance of Metabolites in Groundwater (SANCO/221/2000). However the study was conducted in 1994 prior to the implementation of the current guideline and therefore identification of metabolites under 10 % was not required at that time. It is also noted that the levels of the metabolite fell rapidly after 8 d and was not detected at the next sampling point (14 d) or at any time point up to study termination (100d). In 8 other soils no metabolites were observed at levels that would trigger further consideration according to SANCO/221/2000. Overall the RMS considers that due to the relative transient nature of this metabolite, and absence of detection of this metabolite in the other 8 soils tested, no further information would be required. Unidentified radioactivity reached 9.9% in the study by Sneikus (2002), however it was stated that this comprised of up to 5 minor metabolites. Bound residues reached a maximum of 43.5% AR (90 days). The amount of 14CO2 increased over the study period reaching ca 23% at study termination.